MNXR157915: reaction in the MetaNetX namespace

Reaction: (S)-4-amino-5-oxopentanoate (MNXM1453) + NADP(+) (MNXM5) + H2O (WATER) = 2 H(+) (MNXM1) + NADPH (MNXM738702) + L-glutamate (MNXM741173)
Mass and charge balanced.
Compounds:
- (S)-4-amino-5-oxopentanoate (MNXM1453; chebi:57501), C5H9NO3, charge 0, SMILES [NH3+][C@H](C=O)CCC(=O)[O-]
- NADP(+) (MNXM5; chebi:58349), C21H25N7O17P3, charge -3, SMILES NC(=O)C1=CC=C[N+]([C@@H]2O[C@H](COP(=O)([O-])OP(=O)([O-])OC[C@H]3O[C@@H](N4C=NC5=C4N=CN=C5N)[C@H](OP(=O)([O-])[O-])[C@@H]3O)[C@@H](O)[C@H]2O)=C1
- H2O (WATER; mnx:WATER), H2O, charge 0, SMILES [H]O[H]
- H(+) (MNXM1; mnx:PROTON), H, charge 1, SMILES [H+]
- NADPH (MNXM738702; chebi:57783), C21H26N7O17P3, charge -4, SMILES NC(=O)C1=CN([C@@H]2O[C@H](COP(=O)([O-])OP(=O)([O-])OC[C@H]3O[C@@H](N4C=NC5=C4N=CN=C5N)[C@H](OP(=O)([O-])[O-])[C@@H]3O)[C@@H](O)[C@H]2O)C=CC1
- L-glutamate (MNXM741173; chebi:29985), C5H8NO4, charge -1, SMILES [NH3+][C@@H](CCC(=O)[O-])C(=O)[O-]

The same reaction in each source database:
- BiGG GSEALD: L-Glutamate 1-semialdehyde + H2O H2O + Nicotinamide adenine dinucleotide phosphate = L-Glutamate + 2 H+ + Nicotinamide adenine dinucleotide phosphate - reduced
